Zinc dibutyldithiocarbamate Drug Metabolism (SMP0130557, PW132225)

Organism: Homo sapiens
Category: Metabolite Pathway / Metabolic

Summary:
Zinc dibutyldithiocarbamate is a drug that is not metabolized by the human body as determined by current research and biotransformer analysis. Zinc dibutyldithiocarbamate passes through the liver and is then excreted from the body mainly through the kidney.

Proteins:
Solute carrier organic anion transporter family member 1B1 (SLCO1B1, Q9Y6L6)

Compounds and other labels in the diagram:
Liver

References:
PMID 29126136, PMID 10358072, PMID 10601278, PMID 10644574